Causal activity model. Organism: Saccharomyces cerevisiae S288C.

1. DNA helicase activity, enabled by PIF1 [direct assay: PMID 8253734]
   occurs in: nuclear replication fork [PMID 26981397]
   part of: translesion synthesis [PMID 30107417]

Gene products: PIF1

Model: Pif1p functions in template switching